A lipid-related gene of Macaca mulatta (LIPID MAPS Proteome Database).

KEGG pathways: Fat digestion and absorption; Glycerolipid metabolism; Glycerophospholipid metabolism; Metabolic pathways; Triacylglycerol biosynthesis
GO function: 1-acylglycerol-3-phosphate O-acyltransferase activity (IEA)
GO process: phospholipid biosynthetic process (IEA)
GO component: membrane (IEA)
Domains: 1-acyl-sn-glycerol-3-phosphate acyltransferase; Phospholipid/glycerol acyltransferase

Together, these records describe AGPAT2, 1-acylglycerol-3-phosphate O-acyltransferase 2 (lysophosphatidic acid acyltransferase, beta) (Macaca mulatta).